# chlorpromazine
Type: chemical
Organism: Homo sapiens
Identifier: CHEBI:3647

Targets:
chlorpromazine (chemical) down-regulates the activity of DRD2 by chemical inhibition. PMID 1975644
chlorpromazine (chemical) down-regulates the activity of DRD3 by chemical inhibition. PMID 1975644
chlorpromazine (chemical) down-regulates the activity of HTR1A by chemical inhibition. PMID 9760039